Curated chemical-gene interactions, Comparative Toxicogenomics Database
Organism: Homo sapiens

The compound results in decreased expression of protein:
- PTGS2 (PMID 16177193)

Interactions in context:
- the compound binds to and results in increased activity of HCAR2 protein (PMID 31378678)
- TYR protein results in increased oxidation of the compound (PMID 20685355)
- [TYR protein results in increased oxidation of the compound] which results in decreased abundance of Glutathione (PMID 20685355)
- UGT1A10 protein results in increased glucuronidation of the compound (PMID 15117964)
- UGT1A3 protein results in increased glucuronidation of the compound (PMID 15117964)
- UGT1A7 protein results in increased glucuronidation of the compound (PMID 15117964)
- UGT1A8 protein results in increased glucuronidation of the compound (PMID 15117964)

Compound: 3-phenylpropionic acid (MeSH C035253)
